Receptor Mediated Mitophagy

Organism: Homo sapiens
Source: Reactome R-HSA-8934903; GO: macroautophagy (GO:0016236)

Part of: Mitophagy

Mitochondrial autophagy in mammalian cells was first observed in glucagon-stimulated hepatocytes. The mechanisms of mitophagy in mammalian cells remain unclear. Oxidative stress and mPTP are involved in the initiation of mitophagy. Receptor mediated mitophagy links both cellular differentiation signals and markers of mitochondrial function to LC3 and Atg32, scaffold proteins important for cargo selection and autophagosome formation. These scaffold proteins recruit other autophagy proteins to form the autophagosomes; destroying and recycling mitochondria.
Mitophagy receptors have to meet at least three criteria: 1) it must be mitochondrially localized, 2) it must interact with LC3/ ATG8 in response to a certain stimulus, and 3) it must have a consensus sequence of W/F/YxxL/I known as the LIR motif. This tetrapeptide sequence is present in several Atg8 or LC3-binding partners that are important for selective autophagy.
FUNDC1-mediated mitophagy is inhibited by its phosphorylation at the Tyr 18 position in the LIR motif by Src kinase under normoxia conditions. Upon hypoxia stimulation, Src is inactivated and FUNDC1 at the Tyr 18 position is dephosphorylated by an unknown phosphatase, resulting in an increase of the interaction between FUNDC1 and LC3-II, leading to the selective incorporation and autophagic removal of the mitochondrion.
The outer mitochondrial membrane protein NIX/BNIP3L is involved in autophagic turnover of mitochondria in reticulocytes, a process essential for red blood cell maturation [43]. The mechanism through which NIX senses signals from red blood cell differentiation is unclear. Phosphorylation of serine residues 17 and 24 flanking the BNIP3 LIR promotes binding to specific LC3 family members LC3B and GATE-16 and increases lysosomal destruction of mitochondria.
Evidence (PubMed): 22267086, 25840011, 18454133, 18623629, 23603281, 24671035, 20010802

Steps in order:

Step 1. FUNDC1 is phosphorylated by CK2
FUNDC1-mediated mitophagy is inhibited by its phosphorylation at the Serine 13 positions in the LIR motif by CK2kinase under normoxia conditions. These phosphorylation events insure that FUNDC1 cannot bind LC3.
Inputs: FUNDC1 [mitochondrial outer membrane] + ATP [cytosol]
Outputs: ADP [cytosol] + p-S13-FUNDC1 [mitochondrial outer membrane]
Catalysed by: Casein kinase II [cytosol], protein serine/threonine kinase activity (EC 2.7.11.-)
Where:
  p-S13-FUNDC1: with O-phospho-L-serine at 13
  Casein kinase II = complex of 2 CSNK2B, 2 CSNK2(A1:A1/A1:A2/A2:A2)
  CSNK2(A1:A1/A1:A2/A2:A2) = any of CSNK2A1 dimer, CSNK2A2 dimer, CSNK2A1:CSNK2A2
  CSNK2A1 dimer = complex of 2 CSNK2A1
  CSNK2A2 dimer = complex of 2 CSNK2A2
  CSNK2A1:CSNK2A2 = complex of CSNK2A2, CSNK2A1
Evidence (PubMed): 24746696
Followed by: step 2, step 3

Step 2. p-S13-FUNDC1 is dephosphorylated by PGAM5
Mitochondria are selectively removed by interactions between LC3 and the FUNDC1 mitophagy receptor which harbors an LC3-interacting region (LIR). When mitochondrial stresses are sensed mitochondrially localized PGAM5 phosphatase interacts with and dephosphorylates FUNDC1 at serine 13 (Ser-13) upon hypoxia.
Inputs: p-S13-FUNDC1
Outputs: FUNDC1
Location: mitochondrial outer membrane
Catalysed by: PGAM5-S, protein serine/threonine phosphatase activity (EC 3.1.3.16)
Evidence (PubMed): 24746696
Followed by: step 1, step 5

Step 3. p-S13, FUNDC1 is phosphorylated by CK2 at Tyr18
FUNDC1-mediated mitophagy is inhibited by its phosphorylation at the Tyr 18 position in the LIR motif by Src kinase under normoxia conditions. These phosphorylation events insure that FUNDC1 cannot bind LC3.
Inputs: ATP [cytosol] + p-S13-FUNDC1 [mitochondrial outer membrane]
Outputs: p-S13,Y18-FUNDC1 [mitochondrial outer membrane] + ADP [cytosol]
Catalysed by: SRC-1 [cytosol], protein tyrosine kinase activity (EC 2.7.10.2)
Where:
  p-S13,Y18-FUNDC1: with O-phospho-L-serine at 13, O4'-phospho-L-tyrosine at 18
Evidence (PubMed): 24746696

Step 4. ULK1 Translocates to the mitochondria
ULK1 is critical for the induction of autophagy, translocating to fragmented mitochondria upon mitophagy induction by either hypoxia or mitochondrial uncouplers. At mitochondria, ULK1 interacts with FUNDC1.
Inputs: ULK1 [cytosol]
Outputs: ULK1 [mitochondrial outer membrane]
Evidence (PubMed): 24671035
Followed by: step 5

Step 5. FUNDC1 is phosphorylated by ULK1 at Ser17
At mitochondria, ULK1 interacts with FUNDC1, phosphorylating it at serine 17, which enhances FUNDC1 binding to LC3. FUNDC1 regulates ULK1 recruitment to damaged mitochondria; FUNDC1 phosphorylation by ULK1 is crucial for mitophagy.
Inputs: FUNDC1 [mitochondrial outer membrane] + ATP [cytosol]
Outputs: p-S17-FUNDC1 [mitochondrial outer membrane] + ADP [cytosol]
Catalysed by: ULK1 [mitochondrial outer membrane], protein serine/threonine kinase activity (EC 2.7.11.-)
Where:
  p-S17-FUNDC1: with O-phospho-L-serine at 17
Evidence (PubMed): 24671035
Followed by: step 6

Step 6. Phosphorylated FUNDC1 links damaged mitochondria to LC3
s17 Phosphorylated FUNDC1 links to the microtubule-associated protein Autophagy marker Light Chain 3 (LC3). This begins the recruitment of the autophagy machinery to the damaged mitochondria, targeting it for autophagic degradation.
Inputs: LC3 [cytosol] + p-S17-FUNDC1 [mitochondrial outer membrane]
Outputs: p-S17-FUNDC1:LC3 [mitochondrial outer membrane]
Where:
  LC3 = any of MAP1LC3A, MAP1LC3B
  p-S17-FUNDC1:LC3 = complex of LC3, p-S17-FUNDC1
Evidence (PubMed): 22267086
Followed by: step 7

Step 7. LC3 binds the autophagosome membrane Atg5-Atg12 complex
The mitochondrion is engulfed after elongation of the isolation membrane. Once the autophagosome is formed, its outer membrane fuses with lysosomes to form the autolysosome. The lysosomal hydrolases (cathepsins and lipases) ultimately degrade the damaged mitochondrion and its associated proteins.
Inputs: ATG5:ATG12 [phagocytic vesicle membrane] + p-S17-FUNDC1:LC3 [mitochondrial outer membrane]
Outputs: p-S17-FUNDC1:LC3:ATG5:ATG12 [cytosol]
Where:
  ATG5:ATG12 = complex of ATG12, ATG5
  p-S17-FUNDC1:LC3:ATG5:ATG12 = complex of ATG5:ATG12, p-S17-FUNDC1:LC3
Evidence (PubMed): 20712405
Leads on, in another pathway, to: Autophagosome maturation (in Macroautophagy); Enhanced autophagosome formation (in Translation of Replicase and Assembly of the Replication Transcription Complex)

Participating genes (11): ATG12, ATG5, CSNK2A1, CSNK2A2, CSNK2B, FUNDC1, MAP1LC3A, MAP1LC3B, PGAM5, SRC, ULK1